Curated chemical-gene interactions, Comparative Toxicogenomics Database
Organism: Cavia porcellus

The compound analog results in increased activity of protein:
- AHR (PMID 26001051)

Compound: Indoles (MeSH D007211)
